Organism: Photobacterium profundum (strain SS9)

Member: Thymidylate synthase, gene thyA (PBPRA0581), UniProt Q6LUM1, EC 2.1.1.45
  dUMP + (6R)-5,10-methylene-5,6,7,8-tetrahydrofolate = 7,8-dihydrofolate + dTMP [RHEA:12104]
  Location: Cytoplasm
  Evidence for the pathway: by sequence model

Pathway: dTTP biosynthesis (pyrimidine metabolism) in Photobacterium profundum (strain SS9).
